Organism: Homo sapiens

Regulation collected from pathway and interaction resources:
- LMX1A (LIM homeobox transcription factor 1-alpha) induces transcription of [this gene product] [TransmiR; PMID 27502145]

Target: hsa-miR-135a-2-3p
Identifier: MIMAT0037309